Pathway: protein ubiquitination
Organism: Xenopus laevis (African clawed frog) (part 1 of 2)

Class: Protein modification

Member: Anaphase-promoting complex subunit 15A, gene anapc15-a, UniProt Q6IRQ9
  Function: Component of the anaphase promoting complex/cyclosome (APC/C), a cell cycle-regulated E3 ubiquitin ligase that controls progression through mitosis and the G1 phase of the cell cycle. The APC/C complex catalyzes assembly of branched 'Lys-11'-/'Lys-48'-linked branched ubiquitin chains on target proteins.
  Evidence for the pathway: by similarity
Member: Anaphase-promoting complex subunit 15B, gene anapc15-b, UniProt Q3B8E5
  Function: Component of the anaphase promoting complex/cyclosome (APC/C), a cell cycle-regulated E3 ubiquitin ligase that controls progression through mitosis and the G1 phase of the cell cycle. The APC/C complex catalyzes assembly of branched 'Lys-11'-/'Lys-48'-linked branched ubiquitin chains on target proteins.
  Evidence for the pathway: by similarity
Member: Anaphase-promoting complex subunit 16, gene anapc16, UniProt Q6GQ63
  Location: Cytoplasm. Nucleus. Chromosome, centromere, kinetochore
  Function: Component of the anaphase promoting complex/cyclosome (APC/C), a cell cycle-regulated E3 ubiquitin ligase that controls progression through mitosis and the G1 phase of the cell cycle. The APC/C complex acts by mediating ubiquitination and subsequent degradation of target proteins: it mainly mediates the formation of 'Lys-11'-linked polyubiquitin chains and, to a lower extent, the formation of 'Lys-48'- and 'Lys-63'-linked polyubiquitin chains. The APC/C complex catalyzes assembly of branched 'Lys-11'-/'Lys-48'-linked branched ubiquitin chains on target proteins.
  Evidence for the pathway: by similarity
Member: E3 ubiquitin-protein ligase arih1, gene arih1, UniProt Q32NS4, EC 2.3.2.31
  [E2 ubiquitin-conjugating enzyme]-S-ubiquitinyl-L-cysteine + [acceptor protein]-L-lysine = [E2 ubiquitin-conjugating enzyme]-L-cysteine + [acceptor protein]-N(6)-ubiquitinyl-L-lysine.
  Regulation: Autoinhibited by the ariadne domain, which masks the second RING-type zinc finger that contains the active site and inhibits the E3 activity. Inhibition is relieved upon binding to neddylated cullin-RING ubiquitin ligase complexes, which activate the E3 ligase activity of ARIH1.
  Location: Cytoplasm. Nucleus
  Evidence for the pathway: by similarity
Member: E3 ubiquitin-protein ligase CBL-B-A, gene cblb-a, UniProt Q6GQL0, EC 2.3.2.27
  S-ubiquitinyl-[E2 ubiquitin-conjugating enzyme]-L-cysteine + [acceptor protein]-L-lysine = [E2 ubiquitin-conjugating enzyme]-L-cysteine + N(6)-ubiquitinyl-[acceptor protein]-L-lysine.
  Location: Cytoplasm
  Function: E3 ubiquitin-protein ligase which accepts ubiquitin from specific E2 ubiquitin-conjugating enzymes, and transfers it to substrates, generally promoting their degradation by the proteasome.
Member: E3 ubiquitin-protein ligase CBL-B-B, gene cblb-b, UniProt Q6NRE7, EC 2.3.2.27
  S-ubiquitinyl-[E2 ubiquitin-conjugating enzyme]-L-cysteine + [acceptor protein]-L-lysine = [E2 ubiquitin-conjugating enzyme]-L-cysteine + N(6)-ubiquitinyl-[acceptor protein]-L-lysine.
  Location: Cytoplasm
Member: E3 ubiquitin-protein ligase Hakai, gene cbll1, UniProt Q4V7X9, EC 2.3.2.27
  S-ubiquitinyl-[E2 ubiquitin-conjugating enzyme]-L-cysteine + [acceptor protein]-L-lysine = [E2 ubiquitin-conjugating enzyme]-L-cysteine + N(6)-ubiquitinyl-[acceptor protein]-L-lysine.
  Location: Nucleus speckle. Nucleus, nucleoplasm
  Evidence for the pathway: by similarity
Member: Cell division cycle-associated protein 3, gene cdca3, UniProt P0C2X8
  Location: Cytoplasm, cytosol
  Function: F-box-like protein which is required for entry into mitosis. Acts by participating in E3 ligase complexes that mediate the ubiquitination and degradation of WEE1 kinase at G2/M phase.
Member: E3 ubiquitin-protein ligase CHFR, gene chfr, UniProt Q5FWP4, EC 2.3.2.27
  S-ubiquitinyl-[E2 ubiquitin-conjugating enzyme]-L-cysteine + [acceptor protein]-L-lysine = [E2 ubiquitin-conjugating enzyme]-L-cysteine + N(6)-ubiquitinyl-[acceptor protein]-L-lysine.
  Location: Nucleus, PML body
  Function: E3 ubiquitin-protein ligase that functions in the antephase checkpoint by actively delaying passage into mitosis in response to microtubule poisons. Acts in early prophase before chromosome condensation, when the centrosome move apart from each other along the periphery of the nucleus. Probably involved in signaling the presence of mitotic stress caused by microtubule poisons by mediating the 'Lys-48'-linked ubiquitination of target proteins, leading to their degradation by the proteasome. May also promote the formation of 'Lys-63'-linked polyubiquitin chains and functions with the specific ubiquitin-conjugating ubc13-mms2 (ube2n-ube2v2) heterodimer. Substrates that are polyubiquitinated at 'Lys-63' are usually not targeted for degradation, but are rather involved in signaling cellular stress.
Member: Cullin-3-A, gene cul3a, UniProt Q6DE95
  Location: Nucleus
  Function: Probable core component of cullin-based SCF-like E3 ubiquitin-protein ligase complexes which mediate the ubiquitination and subsequent proteasomal degradation of target proteins (By similarity). The E3 ubiquitin-protein ligase activity of the complex is dependent on the neddylation of the cullin subunit (By similarity). Involved in ER-Golgi transport by regulating the size of COPII coats, thereby playing a key role in collagen export, which is required for embryonic stem (ES) cells division (By similarity). May play a role in the regulation of mittotic entry via ubiquitination of aurka (By similarity).
Member: Cullin-3-B, gene cul3b, UniProt Q6GPF3
  Location: Nucleus
  Function: Probable core component of cullin-based SCF-like E3 ubiquitin-protein ligase complexes which mediate the ubiquitination and subsequent proteasomal degradation of target proteins (By similarity). The E3 ubiquitin-protein ligase activity of the complex is dependent on the neddylation of the cullin subunit (By similarity). Involved in ER-Golgi transport by regulating the size of COPII coats, thereby playing a key role in collagen export, which is required for embryonic stem (ES) cells division (By similarity). May play a role in the regulation of mittotic entry via ubiquitination of aurka (By similarity).
Member: DDB1- and CUL4-associated factor 10, gene dcaf10, UniProt Q8AVS9
  Function: May function as a substrate receptor for CUL4-DDB1 E3 ubiquitin-protein ligase complex.
Member: DDB1- and CUL4-associated factor 12-A, gene dcaf12-a, UniProt Q63ZP7
  Location: Cytoplasm. Cytoplasm, cytoskeleton, microtubule organizing center, centrosome. Nucleus
  Function: Substrate-recognition component of a DCX (DDB1-CUL4-X-box) E3 ubiquitin-protein ligase complex of the DesCEND (destruction via C-end degrons) pathway, which recognizes a C-degron located at the extreme C terminus of target proteins, leading to their ubiquitination and degradation. The C-degron recognized by the DesCEND pathway is usually a motif of less than ten residues and can be present in full-length proteins, truncated proteins or proteolytically cleaved forms. The DCX(DCAF12) complex specifically recognizes proteins with a diglutamate (Glu-Glu) at the C-terminus leading to their ubiquitination and degradation. Also directly recognizes the C-terminal glutamate-leucine (Glu-Leu) degron as an alternative degron in proteins leading to their ubiquitination and degradation.
  Evidence for the pathway: by similarity
Member: DDB1- and CUL4-associated factor 12-B, gene dcaf12-b, UniProt Q6AX81
  Location: Cytoplasm. Cytoplasm, cytoskeleton, microtubule organizing center, centrosome. Nucleus
  Function: Substrate-recognition component of a DCX (DDB1-CUL4-X-box) E3 ubiquitin-protein ligase complex of the DesCEND (destruction via C-end degrons) pathway, which recognizes a C-degron located at the extreme C terminus of target proteins, leading to their ubiquitination and degradation. The C-degron recognized by the DesCEND pathway is usually a motif of less than ten residues and can be present in full-length proteins, truncated proteins or proteolytically cleaved forms. The DCX(DCAF12) complex specifically recognizes proteins with a diglutamate (Glu-Glu) at the C-terminus leading to their ubiquitination and degradation. Also directly recognizes the C-terminal glutamate-leucine (Glu-Leu) degron as an alternative degron in proteins leading to their ubiquitination and degradation.
  Evidence for the pathway: by similarity
Member: DDB1- and CUL4-associated factor 13, gene dcaf13, UniProt Q7ZYQ6
  Location: Nucleus, nucleolus
  Function: Part of the small subunit (SSU) processome, first precursor of the small eukaryotic ribosomal subunit. During the assembly of the SSU processome in the nucleolus, many ribosome biogenesis factors, an RNA chaperone and ribosomal proteins associate with the nascent pre-rRNA and work in concert to generate RNA folding, modifications, rearrangements and cleavage as well as targeted degradation of pre-ribosomal RNA by the RNA exosome.
  Function: Substrate-recognition component of a DCX (DDB1-CUL4-X-box) E3 ubiquitin-protein ligase complex.
Member: DDB1- and CUL4-associated factor 15, gene dcaf15, UniProt A2BDA5
  Function: Substrate-recognition component of the DCX(DCAF15) complex, a cullin-4-RING E3 ubiquitin-protein ligase complex that mediates ubiquitination and degradation of target proteins. The DCX(DCAF15) complex acts as a regulator of the natural killer (NK) cells effector functions.
  Evidence for the pathway: by similarity
Member: DET1- and DDB1-associated protein 1, gene dda1, UniProt Q5U550
  Function: Functions as a component of numerous distinct DCX (DDB1-CUL4-X-box) E3 ubiquitin-protein ligase complexes which mediate the ubiquitination and subsequent proteasomal degradation of target proteins. In the DCX complexes, acts as a scaffolding subunit required to stabilize the complex.
  Evidence for the pathway: by similarity
Member: DNA damage-binding protein 1, gene ddb1, UniProt Q6P6Z0
  Location: Cytoplasm. Nucleus
  Function: Protein, which is both involved in DNA repair and protein ubiquitination, as part of the UV-DDB complex and DCX (DDB1-CUL4-X-box) complexes, respectively. Core component of the UV-DDB complex (UV-damaged DNA-binding protein complex), a complex that recognizes UV-induced DNA damage and recruit proteins of the nucleotide excision repair pathway (the NER pathway) to initiate DNA repair. The UV-DDB complex may recognize UV-induced DNA damage and recruit proteins of the nucleotide excision repair pathway (the NER pathway) to initiate DNA repair (By similarity). Also functions as a component of numerous distinct DCX (DDB1-CUL4-X-box) E3 ubiquitin-protein ligase complexes which mediate the ubiquitination and subsequent proteasomal degradation of target proteins (By similarity). The functional specificity of the DCX E3 ubiquitin-protein ligase complex is determined by the variable substrate recognition component recruited by DDB1. May play a role in the regulation of the circadian clock (By similarity).
  Evidence for the pathway: by similarity
Member: Denticleless protein homolog A, gene dtl-a, UniProt Q4V837
  Location: Nucleus. Cytoplasm, cytoskeleton, microtubule organizing center, centrosome. Chromosome
  Function: Substrate-specific adapter of a DCX (DDB1-CUL4-X-box) E3 ubiquitin-protein ligase complex required for cell cycle control, DNA damage response and translesion DNA synthesis. The DCX(DTL) complex, also named CRL4(CDT2) complex, mediates the polyubiquitination and subsequent degradation of CDT1, CDKN1A/p21(CIP1), KMT5A and SDE2. CDT1 degradation in response to DNA damage is necessary to ensure proper cell cycle regulation of DNA replication. CDKN1A/p21(CIP1) degradation during S phase or following UV irradiation is essential to control replication licensing. KMT5A degradation is also important for a proper regulation of mechanisms such as TGF-beta signaling, cell cycle progression, DNA repair and cell migration. Most substrates require their interaction with PCNA for their polyubiquitination: substrates interact with PCNA via their PIP-box, and those containing the 'K+4' motif in the PIP box, recruit the DCX(DTL) complex, leading to their degradation. In undamaged proliferating cells, the DCX(DTL) complex also promotes the 'Lys-164' monoubiquitination of PCNA, thereby being involved in PCNA-dependent translesion DNA synthesis. May play a role in the regulation of the circadian clock (By similarity) (PubMed:19595719).
Member: Denticleless protein homolog B, gene dtl-b, UniProt Q6GPU3
  Location: Nucleus. Cytoplasm, cytoskeleton, microtubule organizing center, centrosome. Chromosome
  Function: Substrate-specific adapter of a DCX (DDB1-CUL4-X-box) E3 ubiquitin-protein ligase complex required for cell cycle control, DNA damage response and translesion DNA synthesis. The DCX(DTL) complex, also named CRL4(CDT2) complex, mediates the polyubiquitination and subsequent degradation of CDT1, CDKN1A/p21(CIP1), KMT5A and SDE2. CDT1 degradation in response to DNA damage is necessary to ensure proper cell cycle regulation of DNA replication. CDKN1A/p21(CIP1) degradation during S phase or following UV irradiation is essential to control replication licensing. KMT5A degradation is also important for a proper regulation of mechanisms such as TGF-beta signaling, cell cycle progression, DNA repair and cell migration. Most substrates require their interaction with PCNA for their polyubiquitination: substrates interact with PCNA via their PIP-box, and those containing the 'K+4' motif in the PIP box, recruit the DCX(DTL) complex, leading to their degradation. In undamaged proliferating cells, the DCX(DTL) complex also promotes the 'Lys-164' monoubiquitination of PCNA, thereby being involved in PCNA-dependent translesion DNA synthesis. May play a role in the regulation of the circadian clock (By similarity).
Member: E3 ubiquitin-protein ligase DTX1, gene dtx1, UniProt Q8AW93, EC 2.3.2.27
  S-ubiquitinyl-[E2 ubiquitin-conjugating enzyme]-L-cysteine + [acceptor protein]-L-lysine = [E2 ubiquitin-conjugating enzyme]-L-cysteine + N(6)-ubiquitinyl-[acceptor protein]-L-lysine.
  Function: Regulator of Notch signaling, a signaling pathway involved in cell-cell communications that regulates a broad spectrum of cell-fate determinations. Probably acts both as a positive and negative regulator of Notch, depending on the developmental and cell context. Functions as a ubiquitin ligase protein in vivo, mediating ubiquitination and promoting degradation of MEKK1, suggesting that it may regulate the Notch pathway via some ubiquitin ligase activity.
Member: F-box/LRR-repeat protein 15, gene fbxl15, UniProt Q7SZ73
  Location: Cytoplasm
  Function: Substrate recognition component of a SCF (SKP1-CUL1-F-box protein) E3 ubiquitin-protein ligase complex which mediates the ubiquitination and subsequent proteasomal degradation of target proteins. Acts as a positive regulator of the BMP signaling pathway. Required for dorsal/ventral pattern formation (By similarity).
Member: F-box/LRR-repeat protein 5, gene fbxl5, UniProt Q6INS1
  Cofactors: [2Fe-2S] cluster
  Location: Cytoplasm, perinuclear region. Nucleus
  Function: Component of some SCF (SKP1-cullin-F-box) protein ligase complex that plays a central role in iron homeostasis by promoting the ubiquitination and subsequent degradation of ireb2/irp2. Upon high iron and oxygen level, it specifically recognizes and binds ireb2/irp2, promoting its ubiquitination and degradation by the proteasome (By similarity).
Member: F-box only protein 31-A, gene fbxo31-a, UniProt A2RRT3
  Location: Cytoplasm
  Function: Substrate-recognition component of the SCF(FBXO31) protein ligase complex, which specifically mediates the ubiquitination of proteins amidated at their C-terminus in response to oxidative stress, leading to their degradation by the proteasome. Fbxo31 specifically recognizes and binds C-terminal peptides bearing an amide: C-terminal amidation in response to oxidative stress takes place following protein fragmentation. The SCF(FBXO31) also plays a role in G1 arrest following DNA damage by mediating ubiquitination of phosphorylated cyclin-D1 (ccnd1), promoting its degradation by the proteasome, resulting in G1 arrest (By similarity). The SCF(FBXO31) complex is however not a major regulator of ccnd1 stability during the G1/S transition (By similarity).
  Evidence for the pathway: by similarity
Member: F-box only protein 31-B, gene fbxo31-b, UniProt A2BD94
  Location: Cytoplasm
  Function: Substrate-recognition component of the SCF(FBXO31) protein ligase complex, which specifically mediates the ubiquitination of proteins amidated at their C-terminus in response to oxidative stress, leading to their degradation by the proteasome. Fbxo31 specifically recognizes and binds C-terminal peptides bearing an amide: C-terminal amidation in response to oxidative stress takes place following protein fragmentation. The SCF(FBXO31) also plays a role in G1 arrest following DNA damage by mediating ubiquitination of phosphorylated cyclin-D1 (ccnd1), promoting its degradation by the proteasome, resulting in G1 arrest (By similarity). The SCF(FBXO31) complex is however not a major regulator of ccnd1 stability during the G1/S transition (By similarity).
  Evidence for the pathway: by similarity
Member: F-box only protein 43, gene fbxo43, UniProt Q8AXF4
  Function: Required to prevent anaphase onset in cytostatic factor-arrested oocytes. Inhibits the anaphase-promoting complex/cyclosome (APC/C) ubiquitin ligase and prevents cyclin degradation. Probably recognizes and binds to some phosphorylated proteins and promotes their ubiquitination and degradation.
Member: F-box/SPRY domain-containing protein 1, gene fbxo45, UniProt Q7ZXY1
Member: F-box only protein 5-A, gene fbxo5-a, UniProt Q90Z80
  Location: Nucleus. Cytoplasm. Cytoplasm, cytoskeleton, spindle. Cytoplasm, cytoskeleton, microtubule organizing center, centrosome
  Function: Regulates progression through early mitosis by inhibiting the anaphase promoting complex/cyclosome (APC) (PubMed:15314241). Binds to the APC activator cdc20 to prevent APC activation (PubMed:11389834). Can also bind directly to the APC to inhibit substrate-binding (PubMed:11751633). Required to arrest unfertilized eggs at metaphase of meiosis II, by preventing their release from metaphase of meiosis II, through inhibition of APC-dependent cyclin B destruction leading to stabilization of cyclin B-cdk1 complex activity (PubMed:11976684).
Member: F-box only protein 5-B, gene fbxo5-b, UniProt Q4V7W2
  Location: Nucleus. Cytoplasm. Cytoplasm, cytoskeleton, spindle. Cytoplasm, cytoskeleton, microtubule organizing center, centrosome
  Function: Regulates progression through early mitosis by inhibiting the anaphase promoting complex/cyclosome (APC). Binds to the APC activators cdc20 to prevent APC activation. Can also bind directly to the APC to inhibit substrate-binding. Required to arrest unfertilized eggs at metaphase of meiosis II, by preventing their release from metaphase of meiosis II, through inhibition of APC-dependent cyclin B destruction leading to stabilization of cyclin B-cdk1 complex activity.
Member: Protein fem-1 homolog B, gene fem1b, UniProt Q6GPE5
  Location: Cytoplasm. Nucleus
  Function: Substrate-recognition component of a Cul2-RING (CRL2) E3 ubiquitin-protein ligase complex of the DesCEND (destruction via C-end degrons) pathway, which recognizes a C-degron located at the extreme C terminus of target proteins, leading to their ubiquitination and degradation. The C-degron recognized by the DesCEND pathway is usually a motif of less than ten residues and can be present in full-length proteins, truncated proteins or proteolytically cleaved forms. The CRL2(FEM1B) complex specifically recognizes proteins ending with -Gly-Leu-Asp-Arg, leading to their ubiquitination and degradation.
  Evidence for the pathway: by similarity
Member: Protein fem-1 homolog C, gene fem1c, UniProt Q2T9K6
  Function: Substrate-recognition component of a Cul2-RING (CRL2) E3 ubiquitin-protein ligase complex of the DesCEND (destruction via C-end degrons) pathway, which recognizes a C-degron located at the extreme C terminus of target proteins, leading to their ubiquitination and degradation. The C-degron recognized by the DesCEND pathway is usually a motif of less than ten residues and can be present in full-length proteins, truncated proteins or proteolytically cleaved forms. The CRL2(FEM1C) complex specifically recognizes proteins with an arginine at the C-terminus: recognizes and binds proteins ending with -Lys/Arg-Xaa-Arg and -Lys/Arg-Xaa-Xaa-Arg C-degrons, leading to their ubiquitination and degradation.
  Evidence for the pathway: by similarity
Member: E3 ubiquitin-protein ligase HACE1, gene hace1, UniProt Q6DCL5, EC 2.3.2.26
  S-ubiquitinyl-[E2 ubiquitin-conjugating enzyme]-L-cysteine + [acceptor protein]-L-lysine = [E2 ubiquitin-conjugating enzyme]-L-cysteine + N(6)-ubiquitinyl-[acceptor protein]-L-lysine.
  Location: Golgi apparatus, Golgi stack membrane. Cytoplasm. Endoplasmic reticulum
  Evidence for the pathway: by similarity
Member: E3 ubiquitin-protein ligase KCMF1, gene kcmf1, UniProt Q6GPB6, EC 2.3.2.27
  S-ubiquitinyl-[E2 ubiquitin-conjugating enzyme]-L-cysteine + [acceptor protein]-L-lysine = [E2 ubiquitin-conjugating enzyme]-L-cysteine + N(6)-ubiquitinyl-[acceptor protein]-L-lysine.
  Location: Cytoplasm. Late endosome. Lysosome
  Function: E3 ubiquitin-protein ligase which accepts ubiquitin from an E2 ubiquitin-conjugating enzyme and then transfers it to targeted substrates, promoting their degradation by the proteasome (By similarity). Together with ubr4, component of the N-end rule pathway: ubiquitinates proteins bearing specific N-terminal residues that are destabilizing according to the N-end rule, leading to their degradation (By similarity). Does not ubiquitinate proteins that are acetylated at the N-terminus (By similarity). Together with ubr4, part of a protein quality control pathway that catalyzes ubiquitination and degradation of proteins that have been oxidized in response to reactive oxygen species (ROS): recognizes proteins with an Arg-CysO3(H) degron at the N-terminus, and mediates assembly of heterotypic 'Lys-63'-/'Lys-27'-linked branched ubiquitin chains on oxidized proteins, leading to their degradation by autophagy (By similarity). Catalytic component of the silencing factor of the integrated stress response (SIFI) complex, a multiprotein complex that turns off the mitochondrial stress response after a specific stress event has been resolved (By similarity). The SIFI complex ubiquitinates and degrades (1) components of the HRI-mediated signaling of the integrated stress response, such as dele1 and eif2ak1/hri, as well as (2) unimported mitochondrial precursors such as abhd10 (By similarity). Within the SIFI complex, ubr4 initiates ubiquitin chain that are further elongated or branched by kcmf1 (By similarity).
  Evidence for the pathway: by similarity
Member: Kelch domain-containing protein 10, gene klhdc10, UniProt Q5U580
  Function: Substrate-recognition component of a Cul2-RING (CRL2) E3 ubiquitin-protein ligase complex of the DesCEND (destruction via C-end degrons) pathway, which recognizes a C-degron located at the extreme C terminus of target proteins, leading to their ubiquitination and degradation. The C-degron recognized by the DesCEND pathway is usually a motif of less than ten residues and can be present in full-length proteins, truncated proteins or proteolytically cleaved forms. The CRL2(KLHDC10) complex specifically recognizes proteins with a proline-glycine (Pro-Gly) or an alanine tail (CAT tail) at the C-terminus, leading to their ubiquitination and degradation. The CRL2(KLHDC10) complex is involved in the ribosome-associated quality control (RQC) pathway, which mediates the extraction of incompletely synthesized nascent chains from stalled ribosomes: CRL2(KLHDC10) acts downstream of NEMF and recognizes CAT tails associated with stalled nascent chains, leading to their ubiquitination and degradation.
  Evidence for the pathway: by similarity
Member: Kelch-like protein 12, gene klhl12, UniProt Q6NRH0
  Location: Cytoplasmic vesicle, COPII-coated vesicle
  Function: Substrate-specific adapter of a BCR (BTB-CUL3-RBX1) E3 ubiquitin ligase complex that acts as a negative regulator of Wnt signaling pathway and ER-Golgi transport. The BCR(KLHL12) complex is involved in ER-Golgi transport by regulating the size of COPII coats, thereby playing a key role in collagen export, which is required for embryonic stem (ES) cells division (By similarity).
Member: Kelch-like protein 20, gene klhl20, UniProt Q6DFF6
  Location: Cytoplasm, perinuclear region. Golgi apparatus, trans-Golgi network. Cell projection, axon. Cell projection, dendrite
  Function: Substrate-specific adapter of a BCR (BTB-CUL3-RBX1) E3 ubiquitin-protein ligase complex involved in interferon response and anterograde Golgi to endosome transport. The BCR(KLHL20) E3 ubiquitin ligase complex mediates the ubiquitination of target proteins, leading to their degradation by the proteasome. It also specifically mediates 'Lys-33'-linked ubiquitination (By similarity).
Member: Kelch-like protein 21, gene klhl21, UniProt Q5U575
  Location: Cytoplasm, cytoskeleton, spindle
  Function: Substrate-specific adapter of BCR (BTB-CUL3-RBX1) E3 ubiquitin-protein ligase complex required for efficient chromosome alignment and cytokinesis. The BCR(KLHL21) E3 ubiquitin ligase complex regulates localization of the chromosomal passenger complex (CPC) from chromosomes to the spindle midzone in anaphase and mediates the ubiquitination of AURKB (By similarity).
Member: Kelch-like protein 25, gene klhl25, UniProt Q6DFF7
  Function: Substrate-specific adapter of a BCR (BTB-CUL3-RBX1) E3 ubiquitin ligase complex involved in various processes, such as translation homeostasis and lipid synthesis. The BCR(KLHL25) ubiquitin ligase complex acts by mediating ubiquitination of hypophosphorylated eif4ebp1 (4E-BP1): ubiquitination and subsequent degradation of hypophosphorylated EIF4EBP1 (4E-BP1) probably serves as a homeostatic mechanism to maintain translation and prevent eIF4E inhibition when eIF4E levels are low. The BCR(KLHL25) complex also acts as a regulator of lipid synthesis by mediating ubiquitination and degradation of ACLY, thereby inhibiting lipid synthesis.
  Evidence for the pathway: by similarity
Member: Leucine-rich repeat-containing protein 58, gene lrrc58, UniProt Q32NT4
  Function: Substrate-recognition component of a cullin-5-RING E3 ubiquitin-protein ligase complex (ECS complex, also named CRL5 complex), which mediates the ubiquitination and subsequent proteasomal degradation of target proteins, such as CDO1. The ECS(LRRC58) complex acts as a regulator of cysteine catabolism by mediating ubiquitination and degradation of CDO1, the rate-limiting enzyme of the cysteine catabolic process to taurine. L-cysteine abundance regulates ECS(LRRC58)-mediated ubiquitination of CDO1: the complex promotes ubiquitination and degradation of CDO1 in presence of high level of cysteine, but not when cysteine abundance is low.
  Evidence for the pathway: by similarity
Member: E3 ubiquitin-protein ligase MARCHF2, gene marchf2, UniProt Q5PQ35, EC 2.3.2.27
  S-ubiquitinyl-[E2 ubiquitin-conjugating enzyme]-L-cysteine + [acceptor protein]-L-lysine = [E2 ubiquitin-conjugating enzyme]-L-cysteine + N(6)-ubiquitinyl-[acceptor protein]-L-lysine.
  Location: Endoplasmic reticulum membrane; Multi-pass membrane protein. Lysosome membrane; Multi-pass membrane protein. Endosome membrane; Multi-pass membrane protein
  Function: E3 ubiquitin-protein ligase which may be involved in endosomal trafficking. E3 ubiquitin ligases accept ubiquitin from an E2 ubiquitin-conjugating enzyme in the form of a thioester and then directly transfer the ubiquitin to targeted substrates.
Member: E3 ubiquitin-protein ligase MARCHF3, gene marchf3, UniProt Q0IH10, EC 2.3.2.27
  S-ubiquitinyl-[E2 ubiquitin-conjugating enzyme]-L-cysteine + [acceptor protein]-L-lysine = [E2 ubiquitin-conjugating enzyme]-L-cysteine + N(6)-ubiquitinyl-[acceptor protein]-L-lysine.
  Location: Cytoplasmic vesicle membrane; Multi-pass membrane protein. Early endosome membrane; Multi-pass membrane protein
Member: E3 ubiquitin-protein ligase MARCHF5, gene marchf5, UniProt Q6GM44, EC 2.3.2.27
  S-ubiquitinyl-[E2 ubiquitin-conjugating enzyme]-L-cysteine + [acceptor protein]-L-lysine = [E2 ubiquitin-conjugating enzyme]-L-cysteine + N(6)-ubiquitinyl-[acceptor protein]-L-lysine.
  Location: Mitochondrion outer membrane; Multi-pass membrane protein. Endoplasmic reticulum membrane; Multi-pass membrane protein
  Function: Mitochondrial E3 ubiquitin-protein ligase that plays a crucial role in the control of mitochondrial morphology by acting as a positive regulator of mitochondrial fission. May play a role in the prevention of cell senescence acting as a regulator of mitochondrial quality control.
Member: E3 ubiquitin-protein ligase MARCHF8, gene marchf8, UniProt Q5XH39, EC 2.3.2.27
  S-ubiquitinyl-[E2 ubiquitin-conjugating enzyme]-L-cysteine + [acceptor protein]-L-lysine = [E2 ubiquitin-conjugating enzyme]-L-cysteine + N(6)-ubiquitinyl-[acceptor protein]-L-lysine.
  Location: Cytoplasmic vesicle membrane; Multi-pass membrane protein. Lysosome membrane; Multi-pass membrane protein. Early endosome membrane; Multi-pass membrane protein
  Function: E3 ubiquitin-protein ligase that mediates ubiquitination of cd86 and MHC class II proteins, such as hla-dr alpha and beta, and promotes their subsequent endocytosis and sorting to lysosomes via multivesicular bodies.
Member: Mediator of RNA polymerase II transcription subunit 8-A, gene med8-a, UniProt Q5HZZ6
  Location: Nucleus
  Function: Component of the Mediator complex, a coactivator involved in the regulated transcription of nearly all RNA polymerase II-dependent genes. Mediator functions as a bridge to convey information from gene-specific regulatory proteins to the basal RNA polymerase II transcription machinery. Mediator is recruited to promoters by direct interactions with regulatory proteins and serves as a scaffold for the assembly of a functional pre-initiation complex with RNA polymerase II and the general transcription factors. May play a role as a target recruitment subunit in E3 ubiquitin-protein ligase complexes and thus in ubiquitination and subsequent proteasomal degradation of target proteins (By similarity).
Member: Mediator of RNA polymerase II transcription subunit 8-B, gene med8-b, UniProt Q6DD30
  Location: Nucleus
  Function: Component of the Mediator complex, a coactivator involved in the regulated transcription of nearly all RNA polymerase II-dependent genes. Mediator functions as a bridge to convey information from gene-specific regulatory proteins to the basal RNA polymerase II transcription machinery. Mediator is recruited to promoters by direct interactions with regulatory proteins and serves as a scaffold for the assembly of a functional pre-initiation complex with RNA polymerase II and the general transcription factors. May play a role as a target recruitment subunit in E3 ubiquitin-protein ligase complexes and thus in ubiquitination and subsequent proteasomal degradation of target proteins (By similarity).
Member: E3 ubiquitin-protein ligase mib1, gene mib1, UniProt Q6GNY1, EC 2.3.2.27
  S-ubiquitinyl-[E2 ubiquitin-conjugating enzyme]-L-cysteine + [acceptor protein]-L-lysine = [E2 ubiquitin-conjugating enzyme]-L-cysteine + N(6)-ubiquitinyl-[acceptor protein]-L-lysine.
  Location: Cytoplasm, cytoskeleton, microtubule organizing center, centrosome, centriolar satellite. Cytoplasm
  Function: E3 ubiquitin-protein ligase that mediates ubiquitination of Delta receptors, which act as ligands of Notch proteins. Positively regulates the Delta-mediated Notch signaling by ubiquitinating the intracellular domain of Delta, leading to endocytosis of Delta receptors (By similarity).
Member: Probable E3 ubiquitin-protein ligase makorin-1, gene mkrn1, UniProt Q6GLT5, EC 2.3.2.27
  S-ubiquitinyl-[E2 ubiquitin-conjugating enzyme]-L-cysteine + [acceptor protein]-L-lysine = [E2 ubiquitin-conjugating enzyme]-L-cysteine + N(6)-ubiquitinyl-[acceptor protein]-L-lysine.
  Function: E3 ubiquitin ligase catalyzing the covalent attachment of ubiquitin moieties onto substrate proteins.
Member: Mitochondrial ubiquitin ligase activator of nfkb 1, gene mul1, UniProt Q6NTT6, EC 2.3.2.27
  S-ubiquitinyl-[E2 ubiquitin-conjugating enzyme]-L-cysteine + [acceptor protein]-L-lysine = [E2 ubiquitin-conjugating enzyme]-L-cysteine + N(6)-ubiquitinyl-[acceptor protein]-L-lysine.
  Location: Mitochondrion outer membrane; Multi-pass membrane protein
  Evidence for the pathway: by similarity
Member: Peroxisome assembly protein 10-B, gene pex10.L, UniProt A0A1L8FM16, EC 2.3.2.27
  S-ubiquitinyl-[E2 ubiquitin-conjugating enzyme]-L-cysteine + [acceptor protein]-L-lysine = [E2 ubiquitin-conjugating enzyme]-L-cysteine + N(6)-ubiquitinyl-[acceptor protein]-L-lysine.
  Regulation: The E3 ubiquitin-protein ligase activity is stimulated by PEX12.
  Location: Peroxisome membrane; Multi-pass membrane protein
  Evidence for the pathway: by similarity
Member: Peroxisome assembly protein 10-A, gene pex10.S, UniProt A0A1L8FG46, EC 2.3.2.27
  S-ubiquitinyl-[E2 ubiquitin-conjugating enzyme]-L-cysteine + [acceptor protein]-L-lysine = [E2 ubiquitin-conjugating enzyme]-L-cysteine + N(6)-ubiquitinyl-[acceptor protein]-L-lysine.
  Regulation: The E3 ubiquitin-protein ligase activity is stimulated by PEX12.
  Location: Peroxisome membrane; Multi-pass membrane protein
  Evidence for the pathway: by similarity
Member: Peroxisome assembly protein 12-B, gene pex12.L, UniProt Q6DFK1
  Location: Peroxisome membrane; Multi-pass membrane protein
  Function: Component of a retrotranslocation channel required for peroxisome organization by mediating export of the PEX5 receptor from peroxisomes to the cytosol, thereby promoting PEX5 recycling (PubMed:35931083). The retrotranslocation channel is composed of PEX2, PEX10 and PEX12; each subunit contributing transmembrane segments that coassemble into an open channel that specifically allows the passage of PEX5 through the peroxisomal membrane (By similarity). PEX12 also regulates PEX5 recycling by activating the E3 ubiquitin-protein ligase activity of PEX10 (By similarity). When PEX5 recycling is compromised, PEX12 stimulates PEX10-mediated polyubiquitination of PEX5, leading to its subsequent degradation (By similarity).
  Evidence for the pathway: by similarity
Member: Peroxisome assembly protein 12-A, gene pex12.S, UniProt A0A1L8H814
  Location: Peroxisome membrane; Multi-pass membrane protein
  Function: Component of a retrotranslocation channel required for peroxisome organization by mediating export of the PEX5 receptor from peroxisomes to the cytosol, thereby promoting PEX5 recycling (PubMed:35931083). The retrotranslocation channel is composed of PEX2, PEX10 and PEX12; each subunit contributing transmembrane segments that coassemble into an open channel that specifically allows the passage of PEX5 through the peroxisomal membrane (By similarity). PEX12 also regulates PEX5 recycling by activating the E3 ubiquitin-protein ligase activity of PEX10 (By similarity). When PEX5 recycling is compromised, PEX12 stimulates PEX10-mediated polyubiquitination of PEX5, leading to its subsequent degradation (By similarity).
  Evidence for the pathway: by similarity
